# cereblon
Class: enzyme
Family: E3 ubiquitin ligase components
Genes: human CRBN; mouse Crbn; rat Crbn

Ligands:
- Approved drug: iberdomide (binding; pIC50 7.2; human; PMID 28425720)
- Approved drug: lenalidomide (binding; pIC50 5.8; human; PMID 28425720)
- Approved drug: pomalidomide (binding; pIC50 5.9; human; PMID 28425720)
- Approved drug: thalidomide (binding; pKd 8.1; human; PMID 20223979)
- SB-405483 (allosteric modulator; pKd 5.6; human; PMID 41565821)
- SJ995973 (inhibitor, binding; pIC50 7.8; human; PMID 34614283)
- AK-2292 (binding; pKi 9.8; human; PMID 36735833)
- CBPD-268 (binding; pIC50 5.7; human; PMID 38477974)
- MD-222 (binding; pIC50 8.0; human; PMID 31560543)
- MG-277 (binding; pIC50 8.5; human; PMID 31560543)
- MS40 (binding; pKd 4.8; human; PMID 35525905)
- NVP-DKY709 (binding; pIC50 6.9; human; PMID 36863346)
- PTD10 (binding; pIC50 7.0; human)
- SK5527 (binding; pKi 5.9; human; PROTAC; PMID 41252673)
- TL12-186 (binding; pIC50 7.9; human; PMID 29129717)
- TX-16 (binding; pKi 5.8; human; PMID 37683104)
- avadomide (binding; pIC50 7.3; human; PMID 26002965)
- compound 7f [PMID: 31251063] (binding; pKi 7.7; PMID 31251063, 25448889)
- dBRD9 (binding; pIC50 7.5; human; PMID 28418626)
- dTAG-13 (binding; pIC50 7.2; human; PMID 29581585)
- golcadomide (binding; human)
- mezigdomide (binding; pIC50 7.5; human; PMID 32130004)